Organism: Homo sapiens
Source: CORUM
Cell line: HeLa S3 RIPA cells
Purification: coimmunoprecipitation
Reference: PMID 21447565

Subunits (5):
- PRMT7 (protein arginine methyltransferase 7): Protein arginine N-methyltransferase 7
- SMARCA4 (SWI/SNF related BAF chromatin remodeling complex subunit ATPase 4): Transcription activator BRG1
- SUZ12 (SUZ12 polycomb repressive complex 2 subunit): Polycomb protein SUZ12
- SMARCA2 (SWI/SNF related BAF chromatin remodeling complex subunit ATPase 2): Probable global transcription activator SNF2L2
- BRD7 (bromodomain containing 7): Bromodomain-containing protein 7

Complex: BRD7-SWI–SNF-SUZ12 complex
